beta-galactoside alpha-(2,6)-sialyltransferase
Rhea reaction RHEA:11836

Enzyme classification: EC 2.4.3.1, beta-galactoside alpha-(2,6)-sialyltransferase
Equation: N-acetyllactosamine + CMP-N-acetyl-beta-neuraminate = N-acetyl-alpha-neuraminyl-(2->6)-beta-D-galactosyl-(1->4)-N-acetyl-beta-D-glucosamine + CMP + H(+)
Participants:
- N-acetyllactosamine: CHEBI:16153; formula C14H25NO11, charge 0; SMILES CC(=O)N[C@@H]1[C@@H](O)[C@H](O[C@@H]2O[C@H](CO)[C@H](O)[C@H](O)[C@H]2O)[C@@H](CO)O[C@H]1O
- CMP-N-acetyl-beta-neuraminate [CMP-N-acetyl-β-neuraminate(2−)]: CHEBI:57812; formula C20H29N4O16P, charge -2; SMILES CC(=O)N[C@H]1[C@H]([C@H](O)[C@H](O)CO)O[C@](OP(=O)([O-])OC[C@H]2O[C@@H](n3ccc(N)nc3=O)[C@H](O)[C@@H]2O)(C(=O)[O-])C[C@@H]1O
- N-acetyl-alpha-neuraminyl-(2->6)-beta-D-galactosyl-(1->4)-N-acetyl-beta-D-glucosamine [α-N-acetylneuraminyl-(2→6)-β-D-galactosyl-(1→4)-N-acetyl-β-D-glucosamine(1−)]: CHEBI:60040; formula C25H41N2O19, charge -1; SMILES CC(=O)N[C@@H]1[C@@H](O)[C@H](O[C@@H]2O[C@H](CO[C@]3(C(=O)[O-])C[C@H](O)[C@@H](NC(C)=O)[C@H]([C@H](O)[C@H](O)CO)O3)[C@H](O)[C@H](O)[C@H]2O)[C@@H](CO)O[C@H]1O
- CMP [cytidine 5'-monophosphate(2−)]: CHEBI:60377; formula C9H12N3O8P, charge -2; SMILES Nc1ccn([C@@H]2O[C@H](COP(=O)([O-])[O-])[C@@H](O)[C@H]2O)c(=O)n1
- H(+) [hydron]: CHEBI:15378; formula H, charge 1; SMILES [H+]
Reaction SMILES (left to right): CC(=O)N[C@@H]1[C@@H](O)[C@H](O[C@@H]2O[C@H](CO)[C@H](O)[C@H](O)[C@H]2O)[C@@H](CO)O[C@H]1O.[H][C@@]1([C@H](O)[C@H](O)CO)O[C@](OP(=O)([O-])OC[C@H]2O[C@@H](N3C=CC(N)=NC3=O)[C@H](O)[C@@H]2O)(C(=O)[O-])C[C@H](O)[C@H]1NC(C)=O>>[H][C@@]1([C@H](O)[C@H](O)CO)O[C@@](OC[C@H]2O[C@@H](O[C@H]3[C@H](O)[C@@H](NC(C)=O)[C@H](O)O[C@@H]3CO)[C@H](O)[C@@H](O)[C@H]2O)(C(=O)[O-])C[C@H](O)[C@H]1NC(C)=O.NC1=NC(=O)N([C@@H]2O[C@H](COP(=O)([O-])[O-])[C@@H](O)[C@H]2O)C=C1.[H+]
Status: approved, chemically balanced.
Gene Ontology function: GO:0003835 beta-galactoside alpha-2,6-sialyltransferase activity
Cross-references: KEGG R04532
Specific form of: a beta-D-galactoside + CMP-N-acetyl-beta-neuraminate = an N-acetyl-alpha-neuraminyl-(2->6)-beta-D-galactosyl derivative + CMP + H(+) (RHEA:52104)

Literature: PMID:12603328, PMID:21081508, PMID:16439063, PMID:12235148, PMID:7829476, PMID:849933, PMID:23999306, PMID:12966079, PMID:3121604, PMID:6366476
